Demecolcine
Mus musculus, Comparative Toxicogenomics Database, MeSH D003703

Interactions in context:
- Demecolcine inhibits the reaction [Tetrachlorodibenzodioxin results in increased expression of CYP1A1 mRNA] (PMID 11602686)
- Demecolcine inhibits the reaction [Tetrachlorodibenzodioxin results in increased expression of NQO1 mRNA] (PMID 11602686)
